MNXR123471: cis,cis-delta15,33-3-hydroxyC52:2-[acyl-carrier protein] dehydratase

Reaction: a cis,cis-delta15,33-3-hydroxy C52:2-[acp] = a trans-delta2-cis,cis-delta15,33-C52:3-[acp] + H2O
Mass and charge balanced.
Compounds:
- a cis,cis-delta15,33-3-hydroxy C52:2-[acp] (MNXM11027; metacycM:cis-cis-D15-33-3-hydroxyC52-2-ACPs), C66H123N3O10PS*2, charge -1, SMILES [*]N[C@@H](COP(=O)([O-])OCC(C)(C)[C@@H](O)C(=O)NCCC(=O)NCCSC(=O)C[C@H](O)CCCCCCCCCCC/C=C\CCCCCCCCCCCCCCCC/C=C\CCCCCCCCCCCCCCCCCC)C([*])=O
- a trans-delta2-cis,cis-delta15,33-C52:3-[acp] (MNXM13110; metacycM:trans-D2-cis-cis-D15-33-C52-3-ACPs), C66H121N3O9PS*2, charge -1, SMILES [*]N[C@@H](COP(=O)([O-])OCC(C)(C)[C@@H](O)C(=O)NCCC(=O)NCCSC(=O)/C=C/CCCCCCCCCCC/C=C\CCCCCCCCCCCCCCCC/C=C\CCCCCCCCCCCCCCCCCC)C([*])=O
- H2O (WATER; mnx:WATER), H2O, charge 0, SMILES [H]O[H]
EC numbers: 4.2.1.M2

The same reaction in each source database:
- MetaCyc RXN1G-1278 (cis,cis-delta15,33-3-hydroxyC52:2-[acyl-carrier protein] dehydratase): a cis,cis-delta15,33-3-hydroxy C52:2-[acp] => a trans-delta2-cis,cis-delta15,33-C52:3-[acp] + H2O
- ModelSEED rxn26554 (cis,cis-delta15,33-3-hydroxyC52:2-[acyl-carrier protein] dehydratase; RXN1G-1278.c): a cis,cis-delta15,33-3-hydroxyC52:2-[acp] = H2O + a trans-delta2-cis,cis-delta15,33-C52:3-[acp]
